Regulated entity: CNTNAP2
Type: protein
Organism: Homo sapiens
Identifier: Q9UHC6
Protein name: Contactin-associated protein-like 2

Curated causal relations that act on it:
1. TCF4 (Transcription factor 4) increases the expression of CNTNAP2 by transcriptional regulation (indirect).
  Evidence (PMID 22777675; Homo sapiens): we show that TCF4 can transactivate the NRXN1β and CNTNAP2 promoters in luciferase assays.
2. STOX1 (Storkhead-box protein 1) represses the expression of CNTNAP2 by transcriptional regulation.
  Evidence (PMID 22728895; Homo sapiens, hippocampus): In this study we performed chromatin immunoprecipitation coupled to shotgun cloning to discover novel STOX1A target genes. Our results show that CNTNAP2, a member of the neurexin family, is directly downregulated by STOX1A.